Tabs (TAK1/MAP3K7 interacting proteins)
Signalling relations curated in SPIKE. Organism: Homo sapiens.
These proteins encoded by this gene was identified as a regulator of the MAP kinase kinase kinase MAP3K7/TAK1, which is known to mediate various intracellular signaling pathways, such as those induced by TGF beta, interleukin 1, and WNT-1. This protein interacts and thus activates TAK1 kinase.

- Family with members: TAB1, TAB2, TAB3
- Upstream: TRAF6 activates (+) Tabs by ubiquitination, acting on TAB1 [Li 2010, PMID 19775907]
- Downstream: Tabs activates (+) MAP3K7 by physical interaction [Li 2010, PMID 19775907]